Subunit: CUL4A
Organism: Homo sapiens

Complexes listed under this subunit:
HT_DM_Cluster395: CUL4A, CUL4B, DDA1 [Compleat; PMID 22036573]
Ubiquitin E3 ligase (CHEK1, CUL4A): CHEK1, CUL4A [CORUM, Compleat; PMID 16137618]